Curated chemical-gene interactions, Comparative Toxicogenomics Database
Organism: Rattus norvegicus

The compound results in increased expression of mRNA:
- Cyp2b1, Cyp3a23-3a1 (PMID 21259292)

The compound binds to protein:
- Ar (PMID 14565775)

Interactions in context:
- [Polychlorinated Biphenyls co-treated with Dichlorodiphenyl Dichloroethylene co-treated with the compound co-treated with DDT co-treated with Chlordan co-treated with nonachlor] inhibits the reaction [Fish Oils results in increased expression of CAT mRNA] (PMID 28659405)
- [Polychlorinated Biphenyls co-treated with Dichlorodiphenyl Dichloroethylene co-treated with the compound co-treated with DDT co-treated with Chlordan co-treated with nonachlor] inhibits the reaction [Fish Oils results in increased expression of SOD1 mRNA] (PMID 28659405)

Effects on cell and tissue processes:
- [Polychlorinated Biphenyls co-treated with Dichlorodiphenyl Dichloroethylene co-treated with the compound co-treated with DDT co-treated with Chlordan co-treated with nonachlor] inhibits the reaction [[Fish Oils results in decreased DNA modification] which results in decreased abundance of 8-Hydroxy-2'-Deoxyguanosine], in Serum (PMID 28659405)
- [Polychlorinated Biphenyls co-treated with Dichlorodiphenyl Dichloroethylene co-treated with the compound co-treated with DDT co-treated with Chlordan co-treated with nonachlor] inhibits the reaction [Fish Oils results in decreased positive regulation of epithelial cell proliferation], in Colon, Intestinal Mucosa (PMID 28659405)
- [Polychlorinated Biphenyls co-treated with Dichlorodiphenyl Dichloroethylene co-treated with the compound co-treated with DDT co-treated with Chlordan co-treated with nonachlor] results in decreased response to lipid, in Colon, Intestinal Mucosa (PMID 28659405)
- [[Polychlorinated Biphenyls co-treated with Dichlorodiphenyl Dichloroethylene co-treated with the compound co-treated with DDT co-treated with Chlordan co-treated with nonachlor] results in decreased response to lipid] which results in decreased susceptibility to Fish Oils, in Colon, Intestinal Mucosa (PMID 28659405)

Compound: Dichlorodiphenyldichloroethane (MeSH D003632)
